EC 3.1.1.11: pectinesterase (BRENDA) (part 2 of 14)
Reaction: Pectin + n H2O = n methanol + pectate

Protein (continued):
- i.e. lime; Citrus aurantiifolia [Versteeg 1979]
- i.e. mandarin; Citrus nobilis [Versteeg 1979, Rillo 1992]
- i.e. oat; Avena sativa [Versteeg 1979]
- i.e. onion; Allium cepa [Versteeg 1979]
- i.e. orange, shamouti and valencia varieties; Citrus sinensis [Koerner 1980]
- i.e. paprika; Capsicum annuum [Versteeg 1979]
- i.e. peach; Prunus persica [Versteeg 1979]
- i.e. pear; Pyrus communis [Versteeg 1979]
- i.e. plum; Prunus sp. [Versteeg 1979]
- i.e. potato; Solanum tuberosum [Versteeg 1979]
- i.e. radish; Raphanus sativus [Versteeg 1979]
- i.e. raspberry; Rubus idaeus [Versteeg 1979]
- i.e. rye; Secale cereale [Versteeg 1979]
- i.e. tobacco; Nicotiana tabacum [Versteeg 1979]
- i.e. wheat; Triticum aestivum [Versteeg 1979]
- jelly fig; Ficus pumila var. awkeotsang [Ding 2002]
- jelly fig Makino; Ficus pumila var. awkeotsang [Peng 2005]
- line 16c; Nicotiana benthamiana [Gasanova 2008]
- orange; Citrus sinensis [Riahi 2003]
- persimmon; Diospyros sp. [Versteeg 1979]
- several isozymes; Citrus aurantiifolia, Citrus aurantium [Tribess 2006]
- strawberry; Fragaria sp. [Versteeg 1979]
- strawberry, cv. Elsanta; Fragaria x ananassa [Ly-Nguyen 2004]
- subspecies Brassica napus oleifera, winter oil-seed rape; Brassica napus [Solecka 2008]
- sweet cherry; Prunus avium [Versteeg 1979]
- valencia; Citrus sinensis [Cameron 1996]
- var. Alister, Killer, and Oslo, high activity in hyperhydrated leaves; Dianthus caryophyllus [Saher 2005]
- var. Flandria Prince; Solanum lycopersicum [Terefe 2005]
- var. Luchistaya, Prozrachnaya; Hippophae rhamnoides subsp. rhamnoides [Harrison 2006]
- var. Media china; Psidium guajava [Garcia-Betanzos 2017]
- var. Valencia, heat stable activity assayed after heating samples for 2 min (chromatography samples) or 10 min (plant material) to 80°C; Citrus sinensis [Cameron 2005]
- var. Valencia, orange; Citrus sinensis [Savary 2002, Cameron 2003]
- variety star ruby; Citrus x paradisi [Riener 2009]
- A0A0N9LQL8; Prunus armeniaca [Uenal 2015]
- A0A345K402; Aspergillus niger, Aspergillus niger ZJ5 [Zhang 2018]
- A6YGF1 (cv. Taiwan Red Lady); Carica papaya [Kotnala 2018]
- ASPNIDRAFT_214857 (G3YAL0); Aspergillus niger [Kent 2016]
- B2VPR8, D8VPP5; Olea europaea [Salamanca 2010]
- Bcppe1 (A0A384J5R9) (i.e. Botryotinia fuckeliana); Botrytis cinerea, Botrytis cinerea B05.10 [L'Enfant 2015]
- Cthe_2949 (A3DJL8); Acetivibrio thermocellus, Acetivibrio thermocellus ATCC 27405, Acetivibrio thermocellus DSM 1237, Acetivibrio thermocellus NBRC 103400, Acetivibrio thermocellus NCIMB 10682, Acetivibrio thermocellus NRRL B-4536, Acetivibrio thermocellus VPI 7372 [Rajulapati 2018, Rajulapati 2017]
- P83218; Daucus carota [Johansson 2002, Pelloux 2007]
- P83218 (cv. Tiptop); Daucus carota [Markovic 2002]
- P83948, PME4 (Q8GS16) (P83948: isoform PME3; PME4 (Q8GS16): isoform PME4); Citrus sinensis [Savary 2010]
- P85076; Actinidia deliciosa [Ciardiello 2008]
- pcpme6 (F4MIB0), pme1 (G2XK68), pcpme2 (G2XKU9), pcpme3 (G2XKV0), pcpme4 (G2XKV1), pcpme5 (G2XKV2), pcpme7 (G2XKV3), pcpme8 (G2XKV4), pcpme9 (G2XKV5) (pcpme6 (F4MIB0): isoform PME6; pme1 (G2XK68): isoform PME1; pcpme2 (G2XKU9): isoform PME2; pcpme3 (G2XKV0): isoform PME3; pcpme4 (G2XKV1): isoform PME4; pcpme5 (G2XKV2): isoform PME5; pcpme7 (G2XKV3): isoform PME7; pcpme8 (G2XKV4): isoform PME8; pcpme9 (G2XKV5): isoform PME9); Phytophthora capsici, Phytophthora capsici SD33 [Li 2011]
- PECS-1.1 (O04886) (PME1); Citrus sinensis [L'Enfant 2015, Nguyen 2017]
- pemA (P0C1A8); Dickeya chrysanthemi [Jenkins 2001]
- PME (Q43234), PME2 (Q9M5J0) (PME (Q43234): isoform PEgamma; mung bean; PME2 (Q9M5J0): isoform PEalpha; mung bean); Vigna radiata [Goldberg 2001]
- pme1 (Q12535); Aspergillus aculeatus [Videcoq 2011]
- pme1 (Q9FY03) (gene PME1); Populus tremula x Populus tremuloides [Siedlecka 2008]
- PME1.9 (P14280); Solanum lycopersicum [Di Matteo 2005]
- PME2.1 (P09607) (cultivar Micro Tom); Solanum lycopersicum [Hyodo 2013]
- PME3 (O49006); Arabidopsis thaliana, Arabidopsis thaliana Col-0 [Senechal 2017, Guenin 2017]
- pme3 (Q9FVF9); Linum usitatissimum [Mareck 2012]
- PME31 (Q9LVQ0); Arabidopsis thaliana, Arabidopsis thaliana Col-0 [Yan 2018, L'Enfant 2015]
- PME34 (Q9M3B0); Arabidopsis thaliana [Wu 2017]
- PME43 (O23447), PME4 (O80722), VGDH2 (Q5MFV6), PME5 (Q5MFV8), PPME1 (Q84WM7), PME23 (Q8GXA1), PME64 (Q8L7Q7), PME67 (Q9LSP1), PME49 (Q9LY18), PME48 (Q9LY19), PME45 (Q9SMY6); Arabidopsis thaliana [Chen 2007]
- pme5 (Q94FS5), pme1 (Q94FS6), pme3 (Q9FVF9) (pme5 (Q94FS5): luPME5; cv. Ariane, flax; pme1 (Q94FS6): luPME1; cv. Ariane, flax; pme3 (Q9FVF9): luPME3; cv. Ariane, flax); Linum usitatissimum [Al-Qsous 2004]
- PME6 (O49298) (ecotypes Nos-0 and Col-0); Arabidopsis thaliana [Levesque-Tremblay 2015]
- PMEP (S5YAB5) (cultivar Alaska); Pisum sativum [Gomez 2013]
- PMEU1 (Q43143) (PMEU1 precursor; i.e. Solanum lycopersicum, gene Pmeu1, salt-dependent isozyme); Solanum lycopersicum [Phan 2007]
- Q17ST3 (frgament); Kali turgidum [Barderas 2007]
- Q1PAH6 (fragment); Citrus bergamia [Laratta 2008]
- Q5GZC1; Xanthomonas oryzae pv. oryzae, Xanthomonas oryzae pv. oryzae BXO43, Xanthomonas oryzae pv. oryzae KACC10331, Xanthomonas oryzae pv. oryzae KXO85 [Tayi 2016]
- Q94B16, Q9XGT5 (fragment; cultivar Cabernet Sauvignon); Vitis vinifera [Deytieux-Belleau 2008]
- Q96364; Brassica rapa subsp. pekinensis [Tan 2018]
- V9Q624; Sphenophorus levis [Habrylo 2018]
- V9Q624 (sugar cane weevil); Sphenophorus levis [Evangelista 2014]

Reaction and mechanism:
- pectin + n H2O = n methanol + pectate (mechanism); Daucus carota, Pisum sativum [Johansson 2002, Willats 2001]
- pectin + n H2O = n methanol + pectate (reaction mechanism); Daucus carota, Lactuca sativa, Oryza sativa, Populus trichocarpa [Rico 2007, Pelloux 2007]
- pectin + n H2O = n methanol + pectate (reaction mechanism, D157, stabilized by a hydrogen bond to R225, performs a nucleophilic attack on the ester bond of the carboxymethyl group of HGA); Arabidopsis thaliana [Pelloux 2007]
- pectin + n H2O = n methanol + pectate (reaction mechanism, the active site contains two aspartic acid residues D136 and D157 at the centre, which are distinguishing features of aspartyl esterases, two glutamines Q113 and Q135 and one arginine residue R225); Daucus carota [Pelloux 2007]
- pectin + n H2O = n methanol + pectate (the catalytic residues Gln151, Gln173, Asp174, Asp195, and Arg253 are conserved in Sal k 1); Kali turgidum [Barderas 2007]
- pectin + n H2O = n methanol + pectate (two conserved aspartates are the nucleophile and general acid-base in the reaction mechanism, respectively, the catalytic site is formed by the conserved resisues Asp178, Asp199, and Arg267, molecular basis of the processive action of the enzyme, overview); Dickeya chrysanthemi [Fries 2007]

Natural substrates and products:
- PME suppressed tobacco mosaic virus reproduction, including short- and long-distance virus movement in plants; Nicotiana tabacum, Nicotiana benthamiana [Gasanova 2008]
- involved in cell wall stiffening; Linum usitatissimum [Al-Qsous 2004]
- role in cell wall stiffening; Vigna radiata [Goldberg 2001]
- the enzyme inhibits intrusive and symplastic cell growth in developing wood cells of hybrid aspen acting as a negative regulator of both, PME1 is involved in xylogenesis and mechanisms determining fiber width and length in the wood of aspen trees, overview; Populus tremula x Populus tremuloides [Siedlecka 2008]
- the mildly basic and polymorphic protein causes allergic reactions in humans determined by secific IgE production; Kali turgidum [Barderas 2007]
- citrus pectin + H2O -> methanol + pectate (best substrate); Solanum lycopersicum [Kant 2012]
- pectin + H2O -> ? (constitutive enzyme); Phytophthora infestans [Foerster 1988, Foerster 1985]
- pectin + H2O -> ? (maximum enzyme production is obtained after 4 days of batch growth); Aureobasidium pullulans [Manachini 1988]
- pectin + H2O -> ? (the electrostatic potential is the trigger of plant cell-wall extension. Pectin methylesterase, together with the proton and cation concentration play a major part in the cell growth process); Glycine max [Moustacas 1991]
- pectin + H2O -> ? (the enzyme allows pectin hydrolysis during cell growth); Saccharomyces cerevisiae [Gainvors 1994]
- pectin + H2O -> ? (the enzyme builds up the Donnan potential at the cell surface, this response may be cooperative with respect to pH); Glycine max [Moustacas 1986]
- pectin + H2O -> ? (the enzyme deesterifies methoxylated pectin in the plant cell wall); Solanum lycopersicum [Gaffe 1997]
- pectin + H2O -> ? (the enzyme is required for the growth of bacteria on oligomeric substrates, probably involved in the degradation of methylated oligogalacturonides present in the periplasm of the bacteria); Dickeya chrysanthemi [Shevchik 1996]
- pectin + H2O -> methanol + pectate; Aspergillus niger, Aspergillus japonicus, Solanum lycopersicum, Citrus sinensis, Daucus carota, Citrus x paradisi, Citrus x paradisi Marsh grapefruit, Ficus pumila var. awkeotsang, Musa acuminata, Nicotiana tabacum, Capsicum annuum, Lactuca sativa, Citrus reticulata, Citrus reticulata × Citrus sinensis, Nicotiana benthamiana, Aspergillus aculeatus, Hippophae rhamnoides subsp. rhamnoides, Citrus aurantiifolia, Citrus aurantium, Malpighia glabra, Populus tremula x Populus tremuloides, Sphenophorus levis, Aspergillus flavus, Aspergillus flavus NRRL3357, Arabidopsis thaliana, Apium graveolens, Solanum nigrum, Nicotiana attenuata, Pisum sativum, Linum usitatissimum, Datura inoxia, Datura stramonium, Datura metel [van Alebeek 2003, Semenova 2003, Terefe 2002, Fachin 2002, Riahi 2003, Terefe 2004, Johansson 2002, Corredig 2000, Ding 2002, Savary 2002, Cameron 2003, Lee 2003, Ly-Nguyen 2003, Li 2002, Mejia-Cordova 2005, Verlent 2004, Rico 2007, Verlent 2007, Carbonell 2006, Dorokhov 2006, Duvetter 2006, Plaza 2007, Harrison 2006, Tribess 2006, de Assis 2007]
- pectin + H2O -> methanol + pectate; further papers [Siedlecka 2008, Videcoq 2011, Evangelista 2014, Spelbrink 2014, Jiang 2014, Vandevenne 2011, Savary 2013, Lionetti 2012, Jiang 2013, Raiola 2011, Hongo 2012, de Freitas 2012, Gomez 2013, Mareck 2012, Dixit 2013, Hyodo 2013]
- pectin + H2O -> methanol + pectate (PME activity gives rise to negatively charged carboxylic groups and protons in the pectic matrix modifying the cell wall charge, apoplasmic pH and potentially the activity of apoplasmic proteins, the enzyme has several physiologic functions in the plant and is involved e.g. in plant growth, xylogenesis, fruit ripening, plant defense, and in general plant-stress signalling, detailed overview, high content of unmethylesterified HGA, generated by high PME activity in cell walls, correlates positively with the susceptibility of plant cultivars to abiotic and biotic stresses, model of PME involvement in plant defences, overview); Arabidopsis thaliana, Oryza sativa, Populus trichocarpa, Daucus carota [Pelloux 2007]
- pectin + H2O -> methanol + pectate (PME plays an important role in elongation of the pollen tube in pistil, which is essential for delivering sperms into the female gametophyte in sexual plant reproduction, regulation mechanism, overview); Arabidopsis thaliana [Chen 2007]
- pectin + H2O -> methanol + pectate (involved in important physiological processes, such as microsporogenesis, pollen growth, seed germination, root development, polarity of leaf growth, stem elongation, fruit ripening, and loss of tissue integrity); Solanum lycopersicum [Di Matteo 2005]
- pectin + H2O -> methanol + pectate (involved in the regulation of the cell wall rigidity); Solanum lycopersicum [Anthon 2006]
- pectin + H2O -> methanol + pectate (involved in the regulation of the cell wall rigidity, application of exogenous PME causes thickening of the apical cell wall and inhibits pollen tube growth); Nicotiana tabacum, Lilium formosanum [Bosch 2005]
- pectin + H2O -> methanol + pectate (involved in the regulation of the cell wall rigidity, central role in the pollen tube growth and determination of pollen tube morphology); Arabidopsis thaliana [Tian 2006]
- pectin + H2O -> methanol + pectate (involved in the regulation of the cell wall rigidity, important for the control of hyperhydricity); Dianthus caryophyllus [Saher 2005]
- pectin + H2O -> methanol + pectate (involved in the regulation of the cell wall rigidity, important role in plant growth and differentiation, enzyme activity in Nausica variety is correlated with ambient temperature); Cichorium intybus [Thonar 2006]

References:
[Foerster 1988] Foerster, H. Pectinesterases from Phytophthora infestans (1988), Methods Enzymol., 161, 355-361.
[Manachini 1988] Manachini, P.L.; Parini, C.; Fortina, M.G. Pectic enzymes from Aureobasidium pullulans LV 10 (1988), Enzyme Microb. Technol., 10, 682-685.
[Moustacas 1986] Moustacas, A.M.; Nari, J.; Diamantidis, G.; Noat, C.; Crasnier, M Electrostatic effects and the dynamics of enzyme reactions at the surface of plant cells. 2. The role of pectin methyl esterase in the modulation of electrostatic effects in soybean cell walls (1986), Eur. J. Biochem., 155, 191-197.
[Foerster 1985] Foerster, H.; Rasched, I. Purification and characterization of extracellular pectinesterases from Phytophtora infestans (1985), Plant Physiol., 77, 109-112.
[Koerner 1980] Koerner, B.; Zimmermann, G.; Berk, Z. Orange pectinesterase: purification, properties, and effect on cloud stability (1980), J. Food Sci., 45, 1203-1206.
[Versteeg 1979] Versteeg, C. Pectinesterases from the orange fruit - their purification, general characteristics and juice cloud destabilizating properties (1979), Agric. Res. Rep. (Versl. Landbouwkd. Onderz.), 892, 1-109.
[Gaffe 1997] Gaffe, J.; Tiznado, M.E.; Handa, A.K. Characterization and functional expression of a ubiquitously expressed tomato pectin methylesterase (1997), Plant Physiol., 114, 1547-1556.
[Gainvors 1994] Gainvors, A.; Frezier, V.; Lemaresquier, H.; Lequart, C.; Aigle, M.; Belarbi, A. Detection of polygalacturonase, pectin-lyase and pectin-esterase activities in a Saccharomyces cerevisiae strain (1994), Yeast, 10, 1311-1319.
[Cameron 1996] Cameron, R.G.; Grohmann, K. Purification and characterization of a thermally tolerant pectin methylesterase from a commercial Valencia fresh frozen orange juice. (1996), J. Agric. Food Chem., 44, 458-462.
[Moustacas 1991] Moustacas, A.M.; Nari, J.; Borel, M.; Noat, G.; Ricard, J. Pectin methylesterase, metal ions and plant cell-wall extension. The role of metal ions in plant cell-wall extension (1991), Biochem. J., 279, 351-354.
[Shevchik 1996] Shevchik, V.E.; Condemine, G.; Hugouvieux-Cotte-Pattat, N.; Robert-Baudouy, J. Characterization of pectin methylesterase B, an outer membrane lipoprotein of Erwinia chrysanthemi 3937 (1996), Mol. Microbiol., 19, 455-466.
[Rillo 1992] Rillo, L.; Castaldo, D.; Giovane, A.; Servillo, L.; Balestrieri, G.; Quagliuolo, L. Purification and properties of pectin methylesterase from mandarin orange fruit. (1992), J. Agric. Food Chem., 40, 591-593.
[van Alebeek 2003] van Alebeek, G.J.; van Scherpenzeel, K.; Beldman, G.; Schols, H.A.; Voragen, A.G. Partially esterified oligogalacturonides are the preferred substrates for pectin methylesterase of Aspergillus niger (2003), Biochem. J., 372, 211-218.
[Semenova 2003] Semenova, M.V.; Grishutin, S.G.; Gusakov, A.V.; Okunev, O.N.; Sinitsyn, A.P. Isolation and properties of pectinases from the fungus Aspergillus japonicus (2003), Biochemistry (Moscow), 68, 559-569.
[Terefe 2002] Terefe, N.S.; Hendrickx, M. Kinetics of the pectin methylesterase catalyzed de-esterification of pectin in frozen food model systems (2002), Biotechnol. Prog., 18, 221-228.
[Fachin 2002] Fachin, D.; Van Loey, A.M.; Nguyen, B.L.; Verlent, I.; Indrawati; Hendrickx, M.E. Comparative Study of the inactivation kinetics of pectin methylesterase in tomato juice and purified form (2002), Biotechnol. Prog., 18, 739-744.
[Riahi 2003] Riahi, E.; Ramaswamy, H.S. High-pressure processing of apple juice: kinetics of pectin methyl esterase inactivation (2003), Biotechnol. Prog., 19, 908-914.
[Terefe 2004] Terefe, N.S.; Nhan, M.T.; Vallejo, D.; Van Loey, A.; Hendrickx, M. Modeling the kinetics of the pectin methylesterase catalyzed de-esterfication of pectin in frozen systems (2004), Biotechnol. Prog., 20, 480-490.
[Markovic 2002] Markovic, O.; Cederlund, E.; Griffiths, W.J.; Lipka, T.; Jornvall, H. Characterization of carrot pectin methylesterase (2002), Cell. Mol. Life Sci., 59, 513-518.
[Johansson 2002] Johansson, K.; El-Ahmad, M.; Friemann, R.; Jornvall, H.; Markovic, O.; Eklund, H. Crystal structure of plant pectin methylesterase (2002), FEBS Lett., 514, 243-249.
[Corredig 2000] Corredig, M.; Wicker, L. Role of cations in the catalysis of thermostable pectinmethylesterase extracted from Marsh grapefruit pulp (2000), J. Agric. Food Chem., 48, 3238-3244.
[Ding 2002] Ding, J.L.; Hsu, J.S.; Wang, M.M.; Tzen, J.T. Purification and glycosylation analysis of an acidic pectin methylesterase in jelly fig (Ficus awkeotsang) achenes (2002), J. Agric. Food Chem., 50, 2920-2925.
[Savary 2002] Savary, B.J.; Hotchkiss, A.T.; Cameron, R.G. Characterization of a salt-independent pectin methylesterase purified from valencia orange peel (2002), J. Agric. Food Chem., 50, 3553-3558.
[Cameron 2003] Cameron, R.G.; Savary, B.J.; Hotchkiss, A.T.; Fishman, M.L.; Chau, H.K.; Baker, R.A.; Grohmann, K. Separation and characterization of a salt-dependent pectin methylesterase from Citrus sinensis var. Valencia fruit tissue (2003), J. Agric. Food Chem., 51, 2070-2075.
[Lee 2003] Lee, C.W.; Wu, M.C.; Lee, B.H.; Jiang, C.M.; Chang, H.M. Changes in molecular weight of transacylated pectin catalyzed by tomato and citrus pectinesterases as determined by gel permeation chromatography (2003), J. Agric. Food Chem., 51, 5455-5461.
[Ly-Nguyen 2003] Ly-Nguyen, B.; Van Loey, A.M.; Smout, C.; Verlent, I.; Duvetter, T.; Hendrickx, M.E. Effect of mild-heat and high-pressure processing on banana pectin methylesterase: a kinetic study (2003), J. Agric. Food Chem., 51, 7974-7979.
[Willats 2001] Willats, W.G.; Orfila, C.; Limberg, G.; Buchholt, H.C.; van Alebeek, G.J.; Voragen, A.G.; Marcus, S.E.; Christensen, T.M.; Mikkelsen, J.D.; Murray, B.S.; Knox, J.P. Modulation of the degree and pattern of methyl-esterification of pectic homogalacturonan in plant cell walls. Implications for pectin methyl esterase action, matrix properties, and cell adhesion (2001), J. Biol. Chem., 276, 19404-19413.
[Goldberg 2001] Goldberg, R.; Pierron, M.; Bordenave, M.; Breton, C.; Morvan, C.; Herve du Penhoat, C. Control of mung bean pectinmethylesterase isoform activities: influence of pH and carboxyl group distribution along the pectic chains (2001), J. Biol. Chem., 276, 8841-8847.
[Jenkins 2001] Jenkins, J.; Mayans, O.; Smith, D.; Worboys, K.; Pickersgill, R.W. Three-dimensional structure of Erwinia chrysanthemi pectin methylesterase reveals a novel esterase active site (2001), J. Mol. Biol., 305, 951-960.
[Al-Qsous 2004] Al-Qsous, S.; Carpentier, E.; Klein-Eude, D.; Burel, C.; Mareck, A.; Dauchel, H.; Gomord, V.; Balange, A.P. Identification and isolation of a pectin methylesterase isoform that could be involved in flax cell wall stiffening (2004), Planta, 2004, 369-378.
[Li 2002] Li, Y.Q.; Mareck, A.; Faleri, C.; Moscatelli, A.; Liu, Q.; Cresti, M. Detection and localization of pectin methylesterase isoforms in pollen tubes of Nicotiana tabacum L (2002), Planta, 214, 734-740.
[Thonar 2006] Thonar, C.; Liners, F.; Van Cutsem, P. Polymorphism and modulation of cell wall esterase enzyme activities in the chicory root during the growing season (2006), J. Exp. Bot., 57, 81-89.
[Tian 2006] Tian, G.W.; Chen, M.H.; Zaltsman, A.; Citovsky, V. Pollen-specific pectin methylesterase involved in pollen tube growth (2006), Dev. Biol., 294, 83-91.
[Mejia-Cordova 2005] Mejia-Cordova, S.M.; Montanez, J.C.; Aguilar, C.N.; de la Luz Reyes-Vega, M.; de la Garza, H.; Hours, R.A.; Contreras-Esquivel, J.C. Extraction of pectinesterase from Jalapeno chili pepper (Capsicum annuum) and its thermal stability (2005), Food Sci. Biotechnol., 14, 185-189.
[Ly-Nguyen 2004] Ly-Nguyen, B.; Van Loey, A.M.; Smout, C.; Verlent, I.; Duvetter, T.; Hendrickx, M.E. Effect of intrinsic and extrinsic factors on the interaction of plant pectin methylesterase and its proteinaceous inhibitor from kiwi fruit (2004), J. Agric. Food Chem., 52, 8144-8150.
[Cameron 2005] Cameron, R.G.; Savary, B.J.; Hotchkiss, A.T.; Fishman, M.L. Isolation, characterization, and pectin-modifying properties of a thermally tolerant pectin methylesterase from Citrus sinensis var. Valencia (2005), J. Agric. Food Chem., 53, 2255-2260.
[Terefe 2005] Terefe, N.S.; Delele, M.A.; Van Loey, A.; Hendrickx, M. Effects of cryostabilizers, low temperature, and freezing on the kinetics of the pectin methylesterase-catalyzed de-esterification of pectin (2005), J. Agric. Food Chem., 53, 2282-2288.
[Peng 2005] Peng, C.C.; Hsiao, E.S.; Ding, J.L.; Tzen, J.T. Functional expression in pichia pastoris of an acidic pectin methylesterase from jelly fig (Ficus awkeotsang) (2005), J. Agric. Food Chem., 53, 5612-5616.
[Anthon 2006] Anthon, G.E.; Barrett, D.M. Characterization of the temperature activation of pectin methylesterase in green beans and tomatoes (2006), J. Agric. Food Chem., 54, 204-211.
[Verlent 2004] Verlent, I.; van Loey, A.; Smout, C.; Duvetter, T.; Nguyen, B.L.; Hendrickx, M.E. Changes in purified tomato pectinmethylesterase activity during thermal and high pressure treatment (2004), J. Sci. Food Agric., 84, 1839-1847.
[Di Matteo 2005] Di Matteo, A.; Giovane, A.; Raiola, A.; Camardella, L.; Bonivento, D.; De Lorenzo, G.; Cervone, F.; Bellincampi, D.; Tsernoglou, D. Structural basis for the interaction between pectin methylesterase and a specific inhibitor protein (2005), Plant Cell, 17, 849-858.
[Bosch 2005] Bosch, M.; Cheung, A.Y.; Hepler, P.K. Pectin methylesterase, a regulator of pollen tube growth (2005), Plant Physiol., 138, 1334-1346.
[Saher 2005] Saher, S.; Piqueras, A.; Hellin, E.; Olmos, E. Pectin methyl esterases and pectins in normal and hyperhydric shoots of carnation cultured in vitro (2005), Plant Physiol. Biochem., 43, 155-159.
[Rico 2007] Rico, D.; Martin-Diana, A.B.; Barry-Ryan, C.; Henehan, G.T.; Frias, J.M. Simultaneous modelling of the thermal degradation kinetics of pectin methylesterase in lettuce (Lactuca sativa L.) and carrot (Daucus carota L.) extracts: analysis of seasonal variation and tissue type (2007), Biosci. Biotechnol. Biochem., 71, 2383-2392.
[Barderas 2007] Barderas, R.; Garcia-Selles, J.; Salamanca, G.; Colas, C.; Barber, D.; Rodriguez, R.; Villalba, M. A pectin methylesterase as an allergenic marker for the sensitization to Russian thistle (Salsola kali) pollen (2007), Clin. Exp. Allergy, 37, 1111-1119.
[Fries 2007] Fries, M.; Ihrig, J.; Brocklehurst, K.; Shevchik, V.E.; Pickersgill, R.W. Molecular basis of the activity of the phytopathogen pectin methylesterase (2007), EMBO J., 26, 3879-3887.
[Verlent 2007] Verlent, I.; Hendrickx, M.; Verbeyst, L.; Van Loey, A. Effect of temperature and pressure on the combined action of purified tomato pectinmethylesterase and polygalacturonase in presence of pectin (2007), Enzyme Microb. Technol., 40, 1141-1146.
[Carbonell 2006] Carbonell, J.V.; Contreras, P.; Carbonell, L.; Navarro, J.L. Pectin methylesterase activity in juices from mandarins, oranges and hybrids (2006), Eur. Food Res. Technol., 222, 478.
[Dorokhov 2006] Dorokhov, Y.L.; Frolova, O.Y.; Skurat, E.V.; Ivanov, P.A.; Gasanova, T.V.; Sheveleva, A.A.; Ravin, N.V.; Maekinen, K.M.; Klimyuk, V.I.; Skryabin, K.G.; Gleba, Y.Y.; Atabekov, J.G. A novel function for a ubiquitous plant enzyme pectin methylesterase: the enhancer of RNA silencing (2006), FEBS Lett., 580, 3872-3878.
[Duvetter 2006] Duvetter, T.; Fraeye, I.; Sila, D.N.; Verlent, I.; Smout, C.; Hendrickx, M.; Van Loey, A. Mode of de-esterification of alkaline and acidic pectin methyl esterases at different pH conditions (2006), J. Agric. Food Chem., 54, 7825-7831.
[Plaza 2007] Plaza, L.; Duvetter, T.; Monfort, S.; Clynen, E.; Schoofs, L.; Van Loey, A.M.; Hendrickx, M.E. Purification and thermal and high-pressure inactivation of pectinmethylesterase isoenzymes from tomatoes (Lycopersicon esculentum): a novel pressure labile isoenzyme (2007), J. Agric. Food Chem., 55, 9259-9265.
[Harrison 2006] Harrison, J.E.; Beveridge, T.H. Pectinesterase activity and proximate analyses of sea buckthorn juices (2006), J. Food Sci., 71, C23-C27.
[Chen 2007] Chen, L.; Ye, D. Roles of pectin methylesterases in pollen-tube growth (2007), J. Integr. Plant Biol., 49, 94-98.
[Tribess 2006] Tribess, T.B.; Tadini, C.C. Inactivation kinetics of pectin methylesterase in orange juice as a function of pH and temperature/time process conditions (2006), J. Sci. Food Agric., 86, 1328-1335.
[de Assis 2007] de Assis, S.A.; Martins, A.B.; Oliveira, O.M. Purification and characterization of pectin methylesterase from acerola (Malpighia glabra L.) (2007), J. Sci. Food Agric., 87, 1845-1849.
[Phan 2007] Phan, T.D.; Bo, W.; West, G.; Lycett, G.W.; Tucker, G.A. Silencing of the major salt-dependent isoform of pectinesterase in tomato alters fruit softening (2007), Plant Physiol., 144, 1960-1967.
[Siedlecka 2008] Siedlecka, A.; Wiklund, S.; Peronne, M.A.; Micheli, F.; Lesniewska, J.; Sethson, I.; Edlund, U.; Richard, L.; Sundberg, B.; Mellerowicz, E.J. Pectin methyl esterase inhibits intrusive and symplastic cell growth in developing wood cells of Populus (2008), Plant Physiol., 146, 554-565.
[Pelloux 2007] Pelloux, J.; Rusterucci, C.; Mellerowicz, E.J. New insights into pectin methylesterase structure and function (2007), Trends Plant Sci., 12, 267-277.
[Solecka 2008] Solecka, D.; Zebrowski, J.; Kacperska, A. Are pectins involved in cold acclimation and de-acclimation of winter oil-seed rape plants? (2008), Ann. Bot., 101, 521-530.
[Riener 2009] Riener, J.; Noci, F.; Cronin, D.A.; Morgan, D.J.; Lyng, J.G. Combined effect of temperature and pulsed electric fields on pectin methyl esterase inactivation in red grapefruit juice (Citrus paradisi) (2009), Eur. Food Res. Technol., 228, 373-379.
[Laratta 2008] Laratta, B.; De Masi, L.; Minasi, P.; Giovane, A. Pectin methylesterase in Citrus bergamia R.: purification, biochemical characterization and sequence of the exon related to the enzyme active site (2008), Food Chem., 110, 829-837.
[Gasanova 2008] Gasanova, T.V.; Skurat, E.V.; Frolova, O.Y.; Semashko, M.A.; Dorokhov, Y.L. Pectin methylesterase as a factor of plant transcriptome stability (2008), Mol. Biol., 42, 421-429.
[Deytieux-Belleau 2008] Deytieux-Belleau, C.; Vallet, A.; Doneche, B.; Geny, L. Pectin methylesterase and polygalacturonase in the developing grape skin (2008), Plant Physiol. Biochem., 46, 638-646.
[Ciardiello 2008] Ciardiello, M.A.; DAvino, R.; Amoresano, A.; Tuppo, L.; Carpentieri, A.; Carratore, V.; Tamburrini, M.; Giovane, A.; Pucci, P.; Camardella, L. The peculiar structural features of kiwi fruit pectin methylesterase: amino acid sequence, oligosaccharides structure, and modeling of the interaction with its natural proteinaceous inhibitor (2008), Proteins Struct. Funct. Bioinform., 71, 195-206.
[Videcoq 2011] Videcoq, P.; Garnier, C.; Robert, P.; Bonnin, E. Influence of calcium on pectin methylesterase behaviour in the presence of medium methylated pectins (2011), Carbohydr. Polym., 86, 1657-1664.
[Salamanca 2010] Salamanca, G.; Rodriguez, R.; Quiralte, J.; Moreno, C.; Pascual, C.Y.; Barber, D.; Villalba, M. Pectin methylesterases of pollen tissue, a major allergen in olive tree (2010), FEBS J., 277, 2729-2739.
[Savary 2010] Savary, B.; Vasu, P.; Nunez, A.; Cameron, R. Identification of thermolabile pectin methylesterases from sweet orange fruit by peptide mass fingerprinting (2010), J. Agric. Food Chem., 58, 12462-12468.
[Li 2011] Li, P.; Feng, B.; Wang, H.; Tooley, P.W.; Zhang, X. Isolation of nine Phytophthora capsici pectin methylesterase genes which are differentially expressed in various plant species (2011), J. Basic Microbiol., 51, 61-70.
[Evangelista 2014] Evangelista, D.E.; Schutzer de Godoy, A.; Fonseca Pereira de Paula, F.; Henrique-Silva, F.; Polikarpov, I. Expression, purification, crystallization and preliminary X-ray diffraction analysis of the pectin methylesterase from the sugar cane weevil Sphenophorus levis (2014), Acta Crystallogr. Sect. F, 70, 331-334.
[Spelbrink 2014] Spelbrink, R.E.; Giuseppin, M.L. Large-scale single step partial purification of potato pectin methylesterase that enables the use in major food applications (2014), Appl. Biochem. Biotechnol., 174, 1998-2006.
[Jiang 2014] Jiang, X.; Jia, Q.; Chen, L.; Chen, Q.; Yang, Q. Recombinant expression and inhibition mechanism analysis of pectin methylesterase from Aspergillus flavus (2014), FEMS Microbiol. Lett., 355, 12-19.
[Vandevenne 2011] Vandevenne, E.; Van Buggenhout, S.; Peeters, M.; Compernolle, G.; Declerck, P.; Hendrickx, M.; Van Loey, A.; Gils, A. Development of an immunological toolbox to detect endogenous and exogenous pectin methylesterase in plant-based food products (2011), Food Res. Int., 44, 931-939.
[Savary 2013] Savary, B.J.; Vasu, P.; Cameron, R.G.; McCollum, T.G.; Nunez, A. Structural characterization of the thermally tolerant pectin methylesterase purified from Citrus sinensis fruit and its gene sequence (2013), J. Agric. Food Chem., 61, 12711-12719.
[Lionetti 2012] Lionetti, V.; Cervone, F.; Bellincampi, D. Methyl esterification of pectin plays a role during plant-pathogen interactions and affects plant resistance to diseases (2012), J. Plant Physiol., 169, 1623-1630.
[Jiang 2013] Jiang, X.; Chen, P.; Yin, M.; Yang, Q. Constitutive expression, purification and characterisation of pectin methylesterase from Aspergillus niger in Pichia pastoris for potential application in the fruit juice industry (2013), J. Sci. Food Agric., 93, 375-381.
[Raiola 2011] Raiola, A.; Lionetti, V.; Elmaghraby, I.; Immerzeel, P.; Mellerowicz, E.J.; Salvi, G.; Cervone, F.; Bellincampi, D. Pectin methylesterase is induced in Arabidopsis upon infection and is necessary for a successful colonization by necrotrophic pathogens (2011), Mol. Plant Microbe Interact., 24, 432-440.
[Hongo 2012] Hongo, S.; Sato, K.; Yokoyama, R.; Nishitani, K. Demethylesterification of the primary wall by pectin methylesterase35 provides mechanical support to the Arabidopsis stem (2012), Plant Cell, 24, 2624-2634.
[de Freitas 2012] de Freitas, S.T.; Handa, A.K.; Wu, Q.; Park, S.; Mitcham, E.J. Role of pectin methylesterases in cellular calcium distribution and blossom-end rot development in tomato fruit (2012), Plant J., 71, 824-835.
[Gomez 2013] Gomez, M.D.; Renau-Morata, B.; Roque, E.; Polaina, J.; Beltran, J.P.; Canas, L.A. PsPMEP, a pollen-specific pectin methylesterase of pea (Pisum sativum L.) (2013), Plant Reprod., 26, 245-254.
[Mareck 2012] Mareck, A.; Lamour, R.; Schaumann, A.; Chan, P.; Driouich, A.; Pelloux, J.; Lerouge, P. Analysis of LuPME3, a pectin methylesterase from Linum usitatissimum, revealed a variability in PME proteolytic maturation (2012), Plant Signal. Behav., 7, 59-61.
[Dixit 2013] Dixit, S.; Upadhyay, S.K.; Singh, H.; Pandey, B.; Chandrashekar, K.; Verma, P.C. Pectin methylesterase of Datura species, purification, and characterization from Datura stramonium and its application (2013), Plant Signal. Behav., 8, e25681.
[Hyodo 2013] Hyodo, H.; Terao, A.; Furukawa, J.; Sakamoto, N.; Yurimoto, H.; Satoh, S.; Iwai, H. Tissue specific localization of pectin-Ca2+ cross-linkages and pectin methyl-esterification during fruit ripening in tomato (Solanum lycopersicum) (2013), PLoS ONE, 8, e78949.
[Kant 2012] Kant, S.; Gupta, R. Purification of pectin methylesterase from Lycopersicon esculentum and its application (2012), Protein Pept. Lett., 19, 1205-1211.
[Rajulapati 2018] Rajulapati, V.; Sharma, K.; Dhillon, A.; Goyal, A. SAXS and homology modelling based structure characterization of pectin methylesterase a family 8 carbohydrate esterase from Clostridium thermocellum ATCC 27405 (2018), Arch. Biochem. Biophys., 641, 39-49 .
[Yan 2018] Yan, J.; He, H.; Fang, L.; Zhang, A. Pectin methylesterase31 positively regulates salt stress tolerance in Arabidopsis (2018), Biochem. Biophys. Res. Commun., 496, 497-501 .
[Garcia-Betanzos 2017] Garcia-Betanzos, C.I.; Hernandez-Sanchez, H.; Bernal-Couoh, T.F.; Quintanar-Guerrero, D.; Zambrano-Zaragoza, M.L. Physicochemical, total phenols and pectin methylesterase changes on quality maintenance on guava fruit (Psidium guajava L.) coated with candeuba wax solid lipid nanoparticles-xanthan gum (2017), Food Res. Int., 101, 218-227 .
[Habrylo 2018] Habrylo, O.; Evangelista, D.E.; Castilho, P.V.; Pelloux, J.; Henrique-Silva, F. The pectinases from Sphenophorus levis Potential for biotechnological applications (2018), Int. J. Biol. Macromol., 112, 499-508 .
[L'Enfant 2015] L'Enfant, M.; Domon, J.M.; Rayon, C.; Desnos, T.; Ralet, M.C.; Bonnin, E.; Pelloux, J.; Pau-Roblot, C. Substrate specificity of plant and fungi pectin methylesterases identification of novel inhibitors of PMEs (2015), Int. J. Biol. Macromol., 81, 681-691 .
[Kent 2016] Kent, L.M.; Loo, T.S.; Melton, L.D.; Mercadante, D.; Williams, M.A.; Jameson, G.B. Structure and properties of a non-processive, salt-requiring, and acidophilic pectin methylesterase from Aspergillus niger provide insights into the key determinants of processivity control (2016), J. Biol. Chem., 291, 1289-1306 .
[Senechal 2017] Senechal, F.; Habrylo, O.; Hocq, L.; Domon, J.M.; Marcelo, P.; Lefebvre, V.; Pelloux, J.; Mercadante, D. Structural and dynamical characterization of the pH-dependence of the pectin methylesterase-pectin methylesterase inhibitor complex (2017), J. Biol. Chem., 292, 21538-21547 .
[Zhang 2018] Zhang, Z.; Dong, J.; Zhang, D.; Wang, J.; Qin, X.; Liu, B.; Xu, X.; Zhang, W.; Zhang, Y. Expression and characterization of a pectin methylesterase from Aspergillus niger ZJ5 and its application in fruit processing (2018), J. Biosci. Bioeng., 126, 690-696 .
[Guenin 2017] Guenin, S.; Hardouin, J.; Paynel, F.; Mueller, K.; Mongelard, G.; Driouich, A.; Lerouge, P.; Kermode, A.R.; Lehner, A.; Mollet, J.C.; Pelloux, J.; Gutierrez, L.; Mareck, A. AtPME3, a ubiquitous cell wall pectin methylesterase of Arabidopsis thaliana, alters the metabolism of cruciferin seed storage proteins during post-germinative growth of seedlings (2017), J. Exp. Bot., 68, 1083-1095 .
[Kotnala 2018] Kotnala, B.; N, S.M.; Vasu, P. Purification and characterization of a salt-dependent pectin methylesterase from Carica papaya fruit mesocarp-exocarp tissue (2018), J. Food Sci., 83, 2062-2070 .
[Uenal 2015] Uenal, M.U.e.; Sener, A. Extraction and characterization of pectin methylesterase from Alyanak apricot (Prunus armeniaca L) (2015), J. Food Sci. Technol., 52, 1194-1199 .
[Nguyen 2017] Nguyen, H.P.; Jeong, H.Y.; Jeon, S.H.; Kim, D.; Lee, C. Rice pectin methylesterase inhibitor28 (OsPMEI28) encodes a functional PMEI and its overexpression results in a dwarf phenotype through increased pectin methylesterification levels (2017), J. Plant Physiol., 208, 17-25 .
[Rajulapati 2017] Rajulapati, V.; Goyal, A. Molecular cloning, expression and characterization of pectin methylesterase (CtPME) from Clostridium thermocellum (2017), Mol. Biotechnol., 59, 128-140 .
[Tan 2018] Tan, C.; Liu, Z.; Huang, S.; Li, C.; Ren, J.; Tang, X.; Liu, W.; Peng, S.; Feng, H. Pectin methylesterase inhibitor (PMEI) family can be related to male sterility in Chinese cabbage (Brassica rapa ssp. pekinensis) (2018), Mol. Genet. Genomics, 293, 343-357 .
[Levesque-Tremblay 2015] Levesque-Tremblay, G.; Mueller, K.; Mansfield, S.D.; Haughn, G.W. Highly methyl esterified seeds is a pectin methyl esterase involved in embryo development (2015), Plant Physiol., 167, 725-737 .
[Wu 2017] Wu, H.C.; Huang, Y.C.; Stracovsky, L.; Jinn, T.L. Pectin methylesterase is required for guard cell function in response to heat (2017), Plant Signal. Behav., 12, e1338227 .
[Tayi 2016] Tayi, L.; Maku, R.V.; Patel, H.K.; Sonti, R.V. Identification of pectin degrading enzymes secreted by Xanthomonas oryzae pv. oryzae and determination of their role in virulence on rice (2016), PLoS ONE, 11, e0166396 .